Organism: Hyperthermus butylicus (strain DSM 5456 / JCM 9403 / PLM1-5)

Sub-pathway: dUMP from dCTP (dUTP route)
Step 1 of 2: dCTP deaminase, gene dcd (Hbut_1159), UniProt A2BLY5, EC 3.5.4.13
  dCTP + H2O + H(+) = dUTP + NH4(+) [RHEA:22680]
  Function: Catalyzes the deamination of dCTP to dUTP.
  Evidence for the pathway: by sequence model

Pathway: dUMP biosynthesis (pyrimidine metabolism) in Hyperthermus butylicus (strain DSM 5456 / JCM 9403 / PLM1-5).
